metioprim
Homo sapiens, Comparative Toxicogenomics Database, MeSH C036263

Effects on cell and tissue processes:
- [Cadmium affects cellular metabolic process] which affects the abundance of metioprim, in Granulosa Cells, Cell Line, Tumor (PMID 38290317)
